# phenylacetylrinvanil
Type: synthetic organic

Targets:
- CB2 receptor [CNR2] (agonist; pKi 6.5; human; PMID 15356216)
- TRPV1 [TRPV1] (activator, non-selective; human; PMID 15356216)